Reaction: lactose:acceptor 3-oxidoreductase
KEGG reaction R06219

Equation:
Lactose + Acceptor <=> 3-Ketolactose + Reduced acceptor

Compounds:
Acceptor (C00028)
Reduced acceptor (C00030)

Enzymes:
glucoside 3-dehydrogenase (acceptor) (EC 1.1.99.13)

Comment:
Same as: R01680
